MMACHC (HGNC:24525)
GO-CAM causal activity model. Organism: Homo sapiens.
Gene products: MMACHC

Other statements:
- MMACHC (located in cytosol) [direct assay: PMID 23270877]